Organism: Mus musculus
Source: CORUM
Cell line: Mouse 3T3 cells
Purification: coimmunoprecipitation
Reference: PMID 18694559

Subunits (3):
- Rab8a (RAB8A, member RAS oncogene family): Ras-related protein Rab-8A
- Cep290 (centrosomal protein 290): Centrosomal protein of 290 kDa
- Ccp110 (centriolar coiled coil protein 110): Centriolar coiled-coil protein of 110 kDa

Complex: Ccp110-Cep290-Rab8a complex
Functions: cilium assembly
